etnangien biosynthetic gene cluster from Sorangium cellulosum So ce56 (MIBiG BGC0000179)

Organism: Sorangium cellulosum So ce56 (NCBI taxon 448385)
Biosynthetic class: PKS, Trans-AT type I
Locus: AM746676.1, positions 4373490-4469286. Evidence linking the locus to the compound: Knock-out studies
Annotation: completeness complete, quality questionable.

Compounds
- etnangien: C49H76O11, 840.5388 Da; SMILES COC1CCCC(O)CC(OC(=O)CC(O)C(C)C(O)C(C)C(O)C(C)C\C=C\C=C/C1)C(C)C(O)\C=C(/C)\C=C\C=C\C=C\C=C\C=C\CC(O)\C=C(/C)CCC(O)=O; bioactivity: antibacterial, antiviral; database ids npatlas:NPA08563

Genes, in cluster order
- sce3185 (CAN93344.1; 104 aa, + strand): hypothetical protein. predicted role: biosynthetic, additional; domain order PP-binding
- etnB (sce3186, CAN93345.1; 305 aa, + strand): malonyl CoA-acyl carrier protein transacylase. role: activation / processing; domain order PKS_AT; EC 2.3.1.39
- asnB1 (sce3187, CAN93346.1; 654 aa, + strand): asparagine synthetase. predicted role: biosynthetic, additional; domains GATase_7, Asn_synthase; EC 6.3.5.4
- etnD (sce3188, CAN93347.1; 5146 aa, + strand): Polyketide synthase. role: scaffold biosynthesis; domain order PKS_KS(Trans-AT-KS) - Trans-AT_docking - ACP_beta - ACP_beta - ACP_beta - PKS_KS(Trans-AT-KS) - Trans-AT_docking - PKS_KR - PKS_PP - PKS_KS(Trans-AT-KS) - Trans-AT_docking - PKS_DH2 - PKS_KR - PKS_PP - PKS_KS(Trans-AT-KS) - Trans-AT_docking - PKS_DH2 - PKS_KR
- etnE (sce3189, CAN93348.1; 3828 aa, + strand): polyketide synthase. role: precursor biosynthesis; domain order PKS_PP - PKS_KS(Trans-AT-KS) - Trans-AT_docking - PKS_DH2 - PKS_KR - PKS_PP - PKS_KS(Trans-AT-KS) - Trans-AT_docking - ACP_beta - ACP_beta - PKS_KS(Trans-AT-KS) - Trans-AT_docking - PKS_KR
- etnF (sce3190, CAN93349.1; 3628 aa, + strand): polyketide synthase. role: scaffold biosynthesis; domain order cMT - ACP - PKS_KS(Trans-AT-KS) - Trans-AT_docking - PKS_KR - PKS_PP - PKS_KS(Trans-AT-KS) - Trans-AT_docking - PKS_KR - PKS_PP - PKS_KS(Trans-AT-KS)
- sce3191 (CAN93350.1; 5070 aa, + strand): polyketide synthase. predicted role: biosynthetic; domain order PKS_DH2 - PKS_KR - PKS_PP - PKS_KS(Trans-AT-KS) - Trans-AT_docking - PKS_KR - PKS_PP - PKS_KS(Trans-AT-KS) - Trans-AT_docking - oMT - PKS_PP - PKS_KS(Trans-AT-KS) - Trans-AT_docking - PKS_KR - PKS_PP - PKS_KS(Trans-AT-KS)
- etnH (sce3192, CAN93351.1; 3578 aa, + strand): polyketide synthase. role: scaffold biosynthesis; domain order PKS_DH2 - ACP - PKS_KS(Trans-AT-KS) - Trans-AT_docking - PKS_KR - PKS_PP - PKS_KS(Trans-AT-KS) - Trans-AT_docking - PKS_DH2 - PKS_KR - cMT - ACP
- etnI (sce3193, CAN93352.1; 5973 aa, + strand): polyketide synthase. role: scaffold biosynthesis; domain order PKS_ER - PKS_KS(Trans-AT-KS) - Trans-AT_docking - PKS_KR - PKS_PP - PKS_KS(Trans-AT-KS) - Trans-AT_docking - PKS_DH2 - PKS_KR - cMT - PP-binding - PKS_KS(Trans-AT-KS) - Trans-AT_docking - PKS_KR - PKS_PP - PKS_KS(Trans-AT-KS) - Trans-AT_docking - PP-binding - Thioesterase
- sce3194 (CAN93353.1; 458 aa, + strand): MATE efflux family protein. predicted role: transport
- etnK (sce3195, CAN93354.1; 700 aa, + strand): malonyl CoA-acyl carrier protein transacylase. role: activation / processing; domain order PKS_AT - PKS_AT; EC 2.3.1.39
- sce3196 (CAN93355.1; 241 aa, + strand): hypothetical protein predicted by Glimmer/Critica
- sce3197 (CAN93356.1; 552 aa, + strand): conserved carbohydrate-binding protein, Rhs family
- sce3198 (CAN93357.1; 178 aa, + strand): hypothetical protein predicted by Glimmer/Critica
- sce3199 (CAN93358.1; 922 aa, + strand): hypothetical protein predicted by Glimmer/Critica
- sce3200 (CAN93359.1; 294 aa, + strand): hypothetical protein

Assembly line
Module 1 on etnD (PKS trans at): ketosynthase - ACP
Module 2 on etnD (PKS trans at): ketosynthase - ketoreductase (stereochemistry B) - ACP
Module 3 on etnD (PKS trans at): ketosynthase - ketoreductase (stereochemistry B) - dehydratase - ACP
Module 4 on etnD, etnE (PKS trans at): ketosynthase - ketoreductase (stereochemistry B) - dehydratase - ACP
Module 5 on etnE (PKS trans at): ketosynthase - ketoreductase (stereochemistry B) - dehydratase - ACP
Module 6 on etnE (PKS trans at): ketosynthase - ACP
Module 7 on etnE, etnF (PKS trans at): ketosynthase - ketoreductase (stereochemistry B) - ACP
Module 8 on etnF (PKS trans at): ketosynthase - ketoreductase (stereochemistry B) - ACP
Module 9 on etnF (PKS trans at): ketosynthase - ketoreductase (stereochemistry B) - ACP
Module 10 on etnF, sce3191 (PKS trans at): ketosynthase - ketoreductase (stereochemistry B) - dehydratase - ACP
Module 11 on sce3191 (PKS trans at): ketosynthase - ketoreductase (stereochemistry B) - ACP. skipped
Module 12 on sce3191 (PKS trans at): ketosynthase - methyltransferase - ACP
Module 13 on sce3191 (PKS trans at): ketosynthase - ketoreductase (stereochemistry B) - ACP
Module 14 on sce3191, etnH (PKS trans at): ketosynthase - dehydratase - ACP. skipped
Module 15 on etnH (PKS trans at): ketosynthase - ketoreductase (stereochemistry B) - ACP
Module 16 on etnH, etnI (PKS trans at): ketosynthase - ketoreductase (stereochemistry B) - dehydratase - enoylreductase - methyltransferase - ACP
Module 17 on etnI (PKS trans at): ketosynthase - ketoreductase (stereochemistry B) - ACP
Module 18 on etnI (PKS trans at): ketosynthase - ketoreductase (stereochemistry B) - dehydratase - methyltransferase - ACP
Module 19 on etnI (PKS trans at): ketosynthase - ketoreductase (stereochemistry B) - ACP
Module 20 on etnI (PKS trans at): ketosynthase - ACP. skipped

References: PMID 18826315